EPAS1: pathway-derived functional interactions
Reactome functional interaction network. Organism: Homo sapiens.

EPAS1 acts on [activation] NBR1.
EPAS1 acts on [catalysis, inhibition, same complex, shared input] CCDC22, COMMD1, CUL2, ELOB, ELOC, RBX1, VHL.
EPAS1 acts on [catalysis, same complex, shared input] RPS27A, UBA52, UBB, UBC.
EPAS1 acts on [catalysis, shared input] UBE2D1, UBE2D2, UBE2D3.
EPAS1 acts on [expression control] CA9, FLT1, KDR, NANOS3, TEK, VEGFA.
EPAS1 is acted on by [activation, catalysis, same complex, shared input] EGLN1, EGLN3.
EPAS1 is acted on by [activation, catalysis] EGLN2, HIF1AN.
EPAS1 is acted on by [activation] APEX1.
EPAS1 is acted on by [catalysis, same complex, shared input] LIMD1.
EPAS1 is acted on by [catalysis] ADRM1, PSMA1, PSMA2, PSMA3, PSMA4, PSMA5, PSMA6, PSMA7, PSMB1, PSMB2, PSMB3, PSMB4, PSMB5, PSMB6, PSMB7, PSMC1, PSMC2, PSMC3, PSMC4, PSMC5, PSMC6, PSMD1, PSMD11, PSMD12, PSMD13, PSMD14, PSMD2, PSMD3, PSMD6, PSMD7, PSMD8, SEM1.
EPAS1 is acted on by [expression control] CTCF, STAT3.
EPAS1 is functionally linked, without direction, to [same complex, same reaction, shared input] NR3C1, PELP1.
EPAS1 is functionally linked, without direction, to [same complex, shared input] ARNT, CREBBP, EP300, SIRT1.
EPAS1 is functionally linked, without direction, to [same reaction] ELK1, ETS1, FOXP1, HIF1A, KLF4, NANOG, NR5A1, PBX1, POU5F1, PRDM14, SALL4, SMAD2, SMAD4, SOX2, SP1, ZIC3, ZSCAN10.
EPAS1 is inhibited by (-) [inhibition] CITED2, UBXN7.